KIR3DL1
Type: protein
Organism: Homo sapiens
Identifier: P43629
Protein name: Killer cell immunoglobulin-like receptor 3DL1

Curated causal relations that act on it:
- CSNK1D (Casein kinase I isoform delta) up-regulates KIR3DL1 by phosphorylation at Ser388 (RTANSEDsDEQDPEE), Ser385 (AGNRTANsEDSDEQD).
  Evidence (PMID 17911614; Homo sapiens): In this study, we have mapped constitutive phosphorylation sites for casein kinases, protein kinase c, and an unidentified kinase on the kir cytoplasmic domain. Three of these phosphorylation sites are highly conserved in human inhibitory kir. Functional studies of the wild-type receptor and serine/threonine mutants indicated that phosphorylation of ser(394) by protein kinase c slightly suppresses kir3dl1 inhibitory function, and reduces receptor internalization and turnover.
- CSNK2A1 (Casein kinase II subunit alpha) stabilizes KIR3DL1 by phosphorylation at Ser388 (RTANSEDsDEQDPEE), Ser385 (AGNRTANsEDSDEQD).
  Evidence (PMID 17911614; in vitro): Functional studies of the wild-type receptor and serine/threonine mutants indicated that phosphorylation of Ser(394) by protein kinase C slightly suppresses KIR3DL1 inhibitory function, and reduces receptor internalization and turnover.Both CKII and PKC phosphorylate KIR3DL1 in vitro. Ser364 can be phosphorylated after phosphorylation of Ser367 by CKII. It seems that phosphorylation of 3DL1 by CK does not significantly affect receptor inhibitory function or turnover, at least in the assays that we have used so far.
- PRKCA (Protein kinase C alpha type) down-regulates the activity of KIR3DL1 by phosphorylation at Ser415 (QRKITRPsQRPKTPP).
  Evidence (PMID 17911614; in vitro): Functional studies of the wild-type receptor and serine/threonine mutants indicated that phosphorylation of Ser(394) by protein kinase C slightly suppresses KIR3DL1 inhibitory function, and reduces receptor internalization and turnover.Both CKII and PKC phosphorylate KIR3DL1 in vitro. Ser364 can be phosphorylated after phosphorylation of Ser367 by CKII.
- PRKCB (Protein kinase C beta type) down-regulates the activity of KIR3DL1 by phosphorylation at Ser415 (QRKITRPsQRPKTPP).
  Evidence (PMID 17911614; in vitro): Functional studies of the wild-type receptor and serine/threonine mutants indicated that phosphorylation of Ser(394) by protein kinase C slightly suppresses KIR3DL1 inhibitory function, and reduces receptor internalization and turnover.Both CKII and PKC phosphorylate KIR3DL1 in vitro. Ser364 can be phosphorylated after phosphorylation of Ser367 by CKII.
- PRKCE (Protein kinase C epsilon type) down-regulates KIR3DL1 by phosphorylation at Ser415 (QRKITRPsQRPKTPP).
  Evidence (PMID 17911614; Homo sapiens): Functional studies of the wild-type receptor and serine/threonine mutants indicated that phosphorylation of ser(394) by protein kinase c slightly suppresses kir3dl1 inhibitory function, and reduces receptor internalization and turnover.
- PRKCG (Protein kinase C gamma type) down-regulates KIR3DL1 by phosphorylation at Ser415 (QRKITRPsQRPKTPP).
  Evidence (PMID 17911614; Homo sapiens): Functional studies of the wild-type receptor and serine/threonine mutants indicated that phosphorylation of ser(394) by protein kinase c slightly suppresses kir3dl1 inhibitory function, and reduces receptor internalization and turnover.